MNXR155916: Gmhep1p c Demand reaction

Reaction: D-Glycero-D-manno-heptose 1-phosphate [side 1] = D-Glycero-D-manno-heptose 1-phosphate [side 2]
Mass and charge balanced. Transport between compartments.
Compounds:
- D-Glycero-D-manno-heptose 1-phosphate (MNXM1107954; biggM:gmhep1p), C7H14O10P, charge -1, SMILES O=P([O-])(O)OC1OC(C(O)CO)C(O)C(O)C1O

The same reaction in each source database:
- BiGG DM_gmhep1p_c (Gmhep1p c Demand reaction): D-Glycero-D-manno-heptose 1-phosphate [model boundary] = D-Glycero-D-manno-heptose 1-phosphate [cytosol]
